Relations of Homo sapiens VHL in Comparative Toxicogenomics Database, through Pathway Commons
Pathway Commons computed the links between genes from records about chemicals. Many just mean that two genes share a chemical or a treatment in the cited papers.

VHL changes the state of ATP1B1; EPAS1 [PMID 12615973, 12788921, 18184961, 18337469, 19208626]; HIF1A [PMID 11292861, 11292862, 11598268, 12351678, 12615973, 12788921 and 12 more].
VHL controls expression of ABCG2 [PMID 16954373]; ATP1B1; HIF1A [PMID 18682687, 19263519, 35504338]; NDRG1 [PMID 12767066].
VHL has its expression controlled by CDC42 [PMID 22279137].
VHL has its state changed by ABCB1 [PMID 15112361, 17973296]; BCL2 [PMID 15449323, 19263519]; D2HGDH [PMID 15609246, 19263519]; MALAT1 [PMID 27287256]; SLC22A1 [PMID 17973296, 24947867]; SLC23A1 [PMID 19263519, 20519558]; SLC23A2 [PMID 19263519]; SLCO1A2 [PMID 17973296, 24947867]; SLCO1B1 [PMID 17973296, 24947867]; SLCO1B3 [PMID 17973296, 24947867]; SLCO2A1 [PMID 17973296, 24947867]; SLCO2B1 [PMID 17973296, 24947867]; SLCO5A1 [PMID 17973296, 24947867].
VHL is affected by 2-methylcholine [PMID 21179406]; 5-aza-2'-deoxycytidine [PMID 16954373, 24452105]; Arsenic [PMID 25304211]; Copper [PMID 30911355]; L-ascorbic acid [PMID 19263519]; N-benzyloxycarbonyl-L-leucyl-L-leucyl-L-leucinal [PMID 17973296, 19263519]; Nor-9-carboxy-delta9-THC [PMID 30521419]; Resveratrol [PMID 23557933]; atrazine [PMID 22378314]; benzo[a]pyrene [PMID 27901495]; cadmium atom [PMID 24376830, 35301059]; chelator [PMID 30911355]; cobalt atom [PMID 32827984]; crocidolite asbestos [PMID 29523930]; diazinon [PMID 22964155]; dioxygen [PMID 22279137]; hydrogen peroxide [PMID 21179406]; iron dichloride [PMID 19263519]; ivermectin [PMID 32959892]; malathion [PMID 32069766]; manganese(II) chloride [PMID 19263519]; menadione [PMID 24106086]; methotrexate [PMID 24449571]; minocycline [PMID 24292262]; motexafin gadolinium [PMID 16357179].
VHL is affected by nickel dichloride [PMID 16649251]; polyphenol [PMID 22279137]; quercetin [PMID 14715546, 17973296]; silicon dioxide [PMID 23806026]; sodium arsenite [PMID 24106086, 26735578, 27287256, 31120745]; sodium chloride [PMID 23634900]; trichloroethene [PMID 9137812, 15177666]; valproic acid [PMID 23527032]; zinc acetate [PMID 16357179].
VHL is in a complex with ELAVL1; EPAS1; HIF1A [PMID 12004076, 14556007].